Caption: Schematic representation of the Nrf2-Keap1 pathway. Under normal conditions, Nrf2 is sequestered in cytoplasm by Keap1. In stressful conditions the modification of –SH groups in Keap1 or phosphorylation of Nrf2 facilitate the dissociation of Nrf2 from Keap1 as well as translocation of Nrf2 into the nucleus. After binding Maf proteins, Nrf2 activates antioxidant response element (ARE) and increases transcription of Nrf2-regulated genes (e.g., HO-1, GST, NQO-1)
Paper: Role of Nrf2/HO-1 system in development, oxidative stress response and diseases: an evolutionarily conserved mechanism. Agnieszka Loboda, et al. Cell Mol Life Sci. 2016;73:3221-3247. PMC4967105, F1
Pathway figure: The Nrf2-Keap1 pathway
